CCAT1 (Homo sapiens): relations recorded in Comparative Toxicogenomics Database
This database curates links between chemicals and genes. Its gene-to-gene pairs are inferred by rule, often only because both genes are linked to the same chemical, so the cited papers may not show a direct effect.

CCAT1 controls expression of MYC [PMID 26752646].
CCAT1 is affected by bisphenol A [PMID 29718440]; cantharidin [PMID 31945315]; cylindrospermopsin [PMID 24921660].